One subsystem of Recon3D flux-consistent model, a genome-scale metabolic model of Homo sapiens, version 3.01: 2 reactions.

Boundary reactions, extracellular space, both ways: lovastatin-hydroxyacid form; pitavastatin-M13.

Subsystem: Xenobiotics metabolism